# microcephalin
KEGG ortholog K19403
Symbol: MCPH1

Diseases:
* Primary microcephaly (H00269)

Functional classification:
* KEGG Orthology (KO) > Brite Hierarchies > Protein families: genetic information processing > Chromosome and associated proteins
* Chromosome and associated proteins > Eukaryotic type > Centrosome formation proteins > Other centrosome associated proteins

Genes in model organisms:
* Homo sapiens (human): MCPH1
* Mus musculus (house mouse): Mcph1
* Drosophila melanogaster (fruit fly): MCPH1
* Rattus norvegicus (rat): Mcph1
* Danio rerio (zebrafish): mcph1

References:
* Jackson AP et al. Identification of microcephalin, a protein implicated in determining the size of the human brain. Am J Hum Genet 71:136-42 (2002) doi:10.1086/341283
* Trimborn M et al. Mutations in microcephalin cause aberrant regulation of chromosome condensation. Am J Hum Genet 75:261-6 (2004) doi:10.1086/422855
